CDK6 (cyclin-dependent kinase 6)
Signalling relations curated in SPIKE. Organism: Homo sapiens.

- Member of: cyclin D1*/CDK6/CDKN1B (complex); cyclin D1*/CDK6/CDKN1A (complex); Cell cycle CDKs (family); Cyclin D1:Cdk6  (complex); Cyclin D3:Cdk6 (complex); Cyclin D2:Cdk6  (complex)
- Upstream: CREB1 activates (+) CDK6 by transcription regulation. CREB1 TF target genes [Sherman 2010, PMID 20864035]
- Upstream: MIRLET7B inhibits (-) CDK6. activity assay [Johnson 2007, PMID 17699775]
- Upstream: MIR137 inhibits (-) CDK6 [Kozaki 2008, PMID 18381414]
- Upstream: MIR185 inhibits (-) CDK6. quantitative RT-PCR [Takahashi 2009, PMID 19688090]
- Upstream: MIR107 inhibits (-) CDK6. quantitative RT-PCR [Takahashi 2009, PMID 19688090]
- Upstream: MIR195 inhibits (-) CDK6. Luciferase activity assay [Xu 2009, PMID 19441017]
- Upstream: MIR29A inhibits (-) CDK6 by mrna stability [Garzon 2009, PMID 19850741] [Zhao 2010, PMID 20086245]
- Upstream: MIR449B inhibits (-) CDK6 by mrna stability [ 0, PMID 18607543] [Wan 2011, PMID 21741842]
- Upstream: MIR124-1 inhibits (-) CDK6 by mrna stability [ 0, PMID 18607543] [Wan 2011, PMID 21741842]
- Upstream: MIR449A inhibits (-) CDK6 by mrna stability [Wan 2011, PMID 21741842] [ 0, PMID 18607543]
- Upstream: MIR29C inhibits (-) CDK6 by mrna stability [Zhao 2010, PMID 20086245] [Wan 2011, PMID 21741842]
- Upstream: MIR29B2 inhibits (-) CDK6 by mrna stability [Zhao 2010, PMID 20086245] [Wan 2011, PMID 21741842]
- Upstream: MIR29B1 inhibits (-) CDK6 by mrna stability [Wan 2011, PMID 21741842] [Zhao 2010, PMID 20086245]
- Upstream: miR-29 inhibits (-) CDK6 by mrna stability [Zhao 2010, PMID 20086245] [Wan 2011, PMID 21741842]
- Upstream: MIR21 inhibits (-) CDK6. activity assay [Frankel 2008, PMID 17991735]
- Upstream: CDKN2D activates (+) CDK6 by physical interaction [Sherr 2006, PMID 16915296]
- Upstream: CDKN2C activates (+) CDK6 by physical interaction [Sherr 2006, PMID 16915296]
- Upstream: CDKN2A inhibits (-) CDK6 by physical interaction [Sherr 2006, PMID 16915296]
- Upstream: CCND2 activates (+) CDK6 by transcription regulation [Shu 2007, PMID 17517622]
- Upstream: CCND3 activates (+) CDK6 by physical interaction [Shu 2007, PMID 17517622]
- Upstream: CCND1 activates (+) CDK6 by physical interaction [Shu 2007, PMID 17517622]
- Downstream: CDK6 inhibits (-) CTNNB1 by phosphorylation [Park 2007, PMID 17208333]
- Downstream: CDK6 inhibits (-) RB1 by phosphorylation [Cheng 2003, PMID 14627988]
- Interacts with: MCM10 (IP) [PMID 15232106, 16713569]; RUNX1 (IP) [PMID 17431401]; CDKN1A (IP) [PMID 15232106, 16713569]; CDKN2A (IP) [PMID 9751050, 16713569]; CDKN2C (IP) [PMID 16713569, 17353931]; CDKN2D (IP) [PMID 16713569]; PCNA (IP) [PMID 16713569]; MCM2 (IP) [PMID 15232106, 16713569]; CCND2 (IP) [PMID 10477583, 16713569]; CCND1 (IP) [PMID 15232106, 16713569]; PPM1B (IP) [PMID 16713569]; CCND3 (IP) [PMID 10477583, 15232106, 16713569]; ATXN1 (IP) [PMID 16713569]; CDC37 (Y2H) [PMID 17145710]; CNOT7 (IP) [PMID 16713569]; XBP1 (IP) [PMID 16713569]